Text mining of the figure suggests these Homo sapiens genes: ULK1, MTOR, ATG5

Caption: Schematic model of 4-MD-induced antitumor activity in neuroblastoma SH-SY5Y cells. In this model, 4-MD induces both autophagy and apoptosis, as well as autosis, primarily through ROS generation. ROS production triggers activation of MAPK signaling (ERK, p38, and JNK) and the AMPK/mTOR/ULK1 pathway, leading to LC3 conversion and regulation of autophagy, apoptosis, and autosis, ultimately resulting in tumor cell death
Paper: 4-Methoxydalbergione Induces Dual Activation of Apoptosis and Autophagy-Dependent Cell Death via ROS–MAPK Signaling in Human Neuroblastoma Cells. Tonking Bastola, et al. Cells. 2026 Mar;15(5). PMC12984236, F8
Pathway figure: 4-MD-induced antitumor activity in neuroblastoma SH-SY5Y cells
